CTP biosynthesis via de novo pathway in Methanococcus vannielii (strain ATCC 35089 / DSM 1224 / JCM 13029 / OCM 148 / SB)

Class: Pyrimidine metabolism

Sub-pathway: UDP from UMP (UMPK route)
Step 1 of 1: Uridylate kinase, gene pyrH (Mevan_1372), UniProt A6URZ7, EC 2.7.4.22
  UMP + ATP = UDP + ADP [RHEA:24400]
  Regulation: Inhibited by UTP.
  Location: Cytoplasm
  Function: Catalyzes the reversible phosphorylation of UMP to UDP.
  Evidence for the pathway: by sequence model
